Rbm19: innate immunity interactions
Curated in InnateDB. Organism: Mus musculus.

- Eed interacts with Rbm19 (physical association). coimmunoprecipitation, stem cell, embryo, PMID 24457600; affinity chromatography technology, PMID 24457600